H13: innate immunity interactions
Curated in InnateDB. Organism: Mus musculus.

- Zfp322a interacts with H13 (physical association; H13 dna). chromatin immunoprecipitation array, embryonic stem cell line, PMID 24550733